PBX2: innate immunity interactions
Curated in InnateDB. Organism: Homo sapiens.

HOXA9 interacts with PBX2 (physical association). coimmunoprecipitation, monocyte, histiocytic lymphoma cell, PMID 10082572; affinity chromatography technology, PMID 10082572
IKBKAP interacts with PBX2 (physical association). two hybrid, PMID 14667819
PBX2 interacts with HOXA9 (physical association). pull down, PMID 10082572; unspecified method, PMID 12520008